Organism: Influenza A virus (A/Japan/305-/1957(H2N2))
EC: 3.2.1.18
Specific function: Catalyzes the removal of terminal sialic acid residues from viral and cellular glycoconjugates. Cleaves off the terminal sialic acids on the glycosylated HA during virus budding to facilitate virus release. Additionally helps virus spread through the circulation by further removing sialic acids from the cell surface. These cleavages prevent self-aggregation and ensure the efficient spread of the progeny virus from cell to cell. Otherwise, infection would be limited to one round of replication. Described as a receptor-destroying enzyme because it cleaves a terminal sialic acid from the cellular receptors. May facilitate viral invasion of the upper airways by cleaving the sialic acid moieties on the mucin of the airway epithelial cells. Likely to plays a role in the budding process through its association with lipid rafts during intracellular transport. May additionally display a raft-association independent effect on budding. Plays a role in the determination of host range restriction on replication and virulence. Sialidase activity in late endosome/lysosome traffic seems to enhance virus replication.
Domains: Neur (PF00064)

Gene Ontology:
Biological process: carbohydrate metabolic process; viral budding from plasma membrane
Cellular component: integral to membrane; host cell plasma membrane; virion membrane
Molecular function: metal ion binding; exo-alpha-(2->3)-sialidase activity; exo-alpha-(2->6)-sialidase activity; exo-alpha-(2->8)-sialidase activity

References:
PMID 16192481, PMID 15567494, PMID 15744059, PMID 12753908, PMID 16479509

Protein: Neuraminidase (gene NA, UniProt Q1K9Q1, HMDBP14406)